# ADP
Organism: Mus musculus

Receptors in cell-cell communication lists:
1. P2ry1 (P2Y purinoceptor 1): listed by MEBOCOST; metabolite receptor; PMID 24335194
2. P2ry12 (P2Y purinoceptor 12): listed by MEBOCOST; metabolite receptor; PMID 24335194
3. P2ry13 (P2Y purinoceptor 13): listed by MEBOCOST; metabolite receptor; PMID 24335194
4. Trpm4 (Transient receptor potential cation channel subfamily M member 4): listed by MEBOCOST; metabolite receptor; channel